pterostilbene (part 2 of 2)
Homo sapiens, Comparative Toxicogenomics Database, MeSH C107773

- RIPK3 protein inhibits the reaction [pterostilbene inhibits the reaction [Ethanol results in decreased expression of NQO1 protein]] (PMID 34474091)
- pterostilbene binds to and results in increased activity of NR1I2 protein (PMID 20869355)
- pterostilbene binds to and results in increased activity of NR1I3 protein alternative form (PMID 20869355)
- pterostilbene inhibits the reaction [Pyruvaldehyde results in increased cleavage of PARP1 protein] (PMID 33930484)
- [Resveratrol co-treated with pterostilbene] promotes the reaction [afimoxifene results in decreased expression of PGR mRNA] (PMID 27159275)
- [Resveratrol co-treated with pterostilbene] promotes the reaction [Estradiol results in increased expression of PGR mRNA] (PMID 27159275)
- pterostilbene inhibits the reaction [Ethanol results in decreased expression of PPARA protein] (PMID 34474091)
- RIPK3 protein inhibits the reaction [pterostilbene inhibits the reaction [Ethanol results in decreased expression of PPARA protein]] (PMID 34474091)
- pterostilbene inhibits the reaction [Ethanol results in increased expression of PYCARD protein] (PMID 34474091)
- RIPK3 protein inhibits the reaction [pterostilbene inhibits the reaction [Ethanol results in increased expression of PYCARD protein]] (PMID 34474091)
- [pterostilbene co-treated with Quercetin] affects the localization of RELA protein (PMID 18852136)
- pterostilbene inhibits the reaction [Ethanol promotes the reaction [RIPK1 protein binds to RIPK3 protein]] (PMID 34474091)
- pterostilbene inhibits the reaction [Ethanol results in increased expression of RIPK1 protein] (PMID 34474091)
- pterostilbene inhibits the reaction [Ethanol results in increased expression of RIPK3 mRNA] (PMID 34474091)
- pterostilbene inhibits the reaction [Ethanol results in increased expression of RIPK3 protein] (PMID 34474091)
- RIPK3 protein inhibits the reaction [pterostilbene inhibits the reaction [Ethanol results in increased expression of TNF mRNA]] (PMID 34474091)
- pterostilbene inhibits the reaction [Ethanol results in decreased expression of SESN2 protein] (PMID 34405320)
- SESN2 protein promotes the reaction [pterostilbene inhibits the reaction [Ethanol results in decreased expression of SESN2 protein]] (PMID 34405320)
- SESN2 protein promotes the reaction [pterostilbene inhibits the reaction [Ethanol results in increased expression of SQSTM1 protein]] (PMID 34405320)
- [Resveratrol co-treated with pterostilbene] results in decreased expression of SIRT1 mRNA (PMID 26459286)
- [Resveratrol co-treated with pterostilbene] results in decreased expression of SIRT1 protein (PMID 26459286)
- pterostilbene inhibits the reaction [Ethanol results in decreased expression of SIRT2 protein] (PMID 34474091)
- [pterostilbene co-treated with kaempferol] results in increased expression of SOD1 protein (PMID 25111660)
- [pterostilbene co-treated with Quercetin] results in increased expression of SOD1 protein (PMID 25111660)
- pterostilbene inhibits the reaction [Pyruvaldehyde results in decreased expression of SOD1 mRNA] (PMID 33930484)
- [pterostilbene co-treated with Quercetin] results in increased expression of SOD2 protein (PMID 18852136)
- pterostilbene results in increased expression of and results in increased activity of SOD2 protein (PMID 24361291)
- SP1 protein affects the reaction [[pterostilbene co-treated with Quercetin] results in increased expression of SOD2 protein] (PMID 18852136)
- bafilomycin A1 inhibits the reaction [pterostilbene inhibits the reaction [Ethanol results in increased expression of SQSTM1 protein]] (PMID 34405320)
- Cycloheximide promotes the reaction [pterostilbene inhibits the reaction [Ethanol results in increased expression of SQSTM1 protein]] (PMID 34405320)
- pterostilbene inhibits the reaction [Ethanol results in increased expression of SQSTM1 protein] (PMID 34405320)
- pterostilbene inhibits the reaction [Ethanol results in increased expression of TERF1 protein] (PMID 34405320)
- pterostilbene inhibits the reaction [Ethanol results in decreased expression of TERT mRNA] (PMID 34405320)
- pterostilbene inhibits the reaction [Ethanol results in decreased expression of TERT protein] (PMID 34405320)
- Resveratrol promotes the reaction [pterostilbene results in decreased expression of TERT mRNA] (PMID 26459286)
- Resveratrol promotes the reaction [pterostilbene results in decreased expression of TERT protein] (PMID 26459286)
- pterostilbene inhibits the reaction [Ethanol results in increased expression of TNF mRNA] (PMID 34474091)
- pterostilbene inhibits the reaction [Ethanol results in increased secretion of TNF protein] (PMID 34474091)
- pterostilbene inhibits the reaction [[UGT1A1 protein results in increased metabolism of Hymecromone] which results in increased chemical synthesis of 4-methylumbelliferyl glucuronide] (PMID 31812603)
- UGT1A1 protein results in increased glucuronidation of pterostilbene (PMID 23965644)
- UGT1A10 protein affects the glucuronidation of pterostilbene (PMID 23965644)
- pterostilbene inhibits the reaction [[UGT1A3 protein results in increased metabolism of Hymecromone] which results in increased chemical synthesis of 4-methylumbelliferyl glucuronide] (PMID 31812603)
- UGT1A3 protein results in increased glucuronidation of pterostilbene (PMID 23965644)
- pterostilbene inhibits the reaction [[UGT1A6 protein results in increased metabolism of Hymecromone] which results in increased chemical synthesis of 4-methylumbelliferyl glucuronide] (PMID 31812603)
- pterostilbene inhibits the reaction [[UGT1A8 protein results in increased metabolism of Hymecromone] which results in increased chemical synthesis of 4-methylumbelliferyl glucuronide] (PMID 31812603)
- UGT1A8 protein affects the glucuronidation of pterostilbene (PMID 23965644)
- pterostilbene inhibits the reaction [[UGT1A9 protein results in increased metabolism of Hymecromone] which results in increased chemical synthesis of 4-methylumbelliferyl glucuronide] (PMID 31812603)
- UGT1A9 protein affects the glucuronidation of pterostilbene (PMID 23965644)
- pterostilbene inhibits the reaction [[UGT2B15 protein results in increased metabolism of Hymecromone] which results in increased chemical synthesis of 4-methylumbelliferyl glucuronide] (PMID 31812603)
- pterostilbene inhibits the reaction [[UGT2B4 protein results in increased metabolism of Hymecromone] which results in increased chemical synthesis of 4-methylumbelliferyl glucuronide] (PMID 31812603)
- pterostilbene inhibits the reaction [[UGT2B7 protein results in increased metabolism of Hymecromone] which results in increased chemical synthesis of 4-methylumbelliferyl glucuronide] (PMID 31812603)

Effects on cell and tissue processes:
- pterostilbene results in increased activation of cysteine-type endopeptidase activity involved in apoptotic process, in HeLa Cells (PMID 25341683)
- pterostilbene results in increased antioxidant activity, in Hep G2 Cells (PMID 25111660)
- pterostilbene inhibits the reaction [sodium arsenite results in increased apoptotic body], in HaCaT Cells (PMID 31139082)
- pterostilbene inhibits the reaction [Pyruvaldehyde results in increased apoptotic process], in Human Umbilical Vein Endothelial Cells (PMID 33930484)
- pterostilbene inhibits the reaction [sodium arsenite results in increased apoptotic process], in HaCaT Cells (PMID 31139082)
- pterostilbene results in decreased C-5 methylation of cytosine, in Mammary Glands, Human, Cell Line, Tumor (PMID 27159275)
- [Resveratrol co-treated with pterostilbene] results in decreased C-5 methylation of cytosine, in Mammary Glands, Human, Cell Line, Tumor (PMID 27159275)
- pterostilbene results in decreased cell population proliferation, in HCT116 Cells (PMID 21291235)
- pterostilbene results in decreased cell population proliferation, in Colon, Cell Line, Tumor (PMID 21291235)
- pterostilbene results in decreased cell population proliferation, in Lung, Fibroblasts, Cell Line (PMID 24361291)
- pterostilbene results in decreased cell population proliferation, in Prostate, Cell Line, Tumor (PMID 24361291)
- pterostilbene results in decreased cell population proliferation, in Hep G2 Cells (PMID 24936659, 25111660)
- SOD2 mutant form inhibits the reaction [pterostilbene results in decreased cell population proliferation], in Lung, Fibroblasts, Cell Line (PMID 24361291)
- pterostilbene affects cell redox homeostasis, in HeLa Cells (PMID 25341683)
- NFE2L2 protein affects the reaction [pterostilbene inhibits the reaction [sodium arsenite results in decreased cellular metabolic process]], in HaCaT Cells (PMID 31139082)
- pterostilbene inhibits the reaction [Pyruvaldehyde results in decreased cellular metabolic process], in Human Umbilical Vein Endothelial Cells (PMID 33930484)
- pterostilbene inhibits the reaction [sodium arsenite results in decreased cellular metabolic process], in HaCaT Cells (PMID 31139082)
- pterostilbene inhibits the reaction [Hydrogen Peroxide results in increased cellular senescence], in Human Umbilical Vein Endothelial Cells (PMID 26443543)
- [Resveratrol co-treated with pterostilbene co-treated with Quercetin co-treated with tocotrienol, delta co-treated with Niacin] results in decreased cholesterol biosynthetic process, in Serum (PMID 24319627)
- pterostilbene inhibits the reaction [[Ethanol affects cholesterol metabolic process] which results in increased abundance of Cholesterol], in Hepatocytes, Cell Line, Transformed (PMID 34474091)
- RIPK3 protein inhibits the reaction [pterostilbene inhibits the reaction [[Ethanol affects cholesterol metabolic process] which results in increased abundance of Cholesterol]], in Hepatocytes, Cell Line, Transformed (PMID 34474091)
- pterostilbene inhibits the reaction [sodium arsenite results in increased chromatin remodeling], in HaCaT Cells, Cell Nucleus (PMID 31139082)
- pterostilbene inhibits the reaction [AGT protein results in increased detection of oxidative stress], in Human Umbilical Vein Endothelial Cells, Mitochondria (PMID 26443543)
- pterostilbene inhibits the reaction [[Ethanol affects glutathione metabolic process] which results in decreased abundance of Glutathione], in Hepatocytes, Cell Line, Transformed (PMID 34474091)
- pterostilbene inhibits the reaction [[Pyruvaldehyde affects glutathione metabolic process] which results in decreased abundance of Glutathione], in Human Umbilical Vein Endothelial Cells (PMID 33930484)
- RIPK3 protein inhibits the reaction [pterostilbene inhibits the reaction [[Ethanol affects glutathione metabolic process] which results in decreased abundance of Glutathione]], in Hepatocytes, Cell Line, Transformed (PMID 34474091)
- pterostilbene inhibits the reaction [[Ethanol affects lipid catabolic process] which results in increased abundance of Malondialdehyde], in Hepatocytes, Cell Line, Transformed (PMID 34474091)
- pterostilbene inhibits the reaction [[sodium arsenite affects lipid catabolic process] which results in increased abundance of Malondialdehyde], in HaCaT Cells (PMID 31139082)
- RIPK3 protein inhibits the reaction [pterostilbene inhibits the reaction [[Ethanol affects lipid catabolic process] which results in increased abundance of Malondialdehyde]], in Hepatocytes, Cell Line, Transformed (PMID 34474091)
- pterostilbene inhibits the reaction [Ethanol results in increased lipid droplet formation], in Hepatocytes, Cell Line, Transformed (PMID 34474091)
- RIPK3 protein inhibits the reaction [pterostilbene inhibits the reaction [Ethanol results in increased lipid droplet formation]], in Hepatocytes, Cell Line, Transformed (PMID 34474091)
- pterostilbene inhibits the reaction [sodium arsenite results in increased mitochondrial depolarization], in HaCaT Cells, Mitochondria (PMID 31139082)
- pterostilbene inhibits the reaction [Ethanol results in increased necroptotic process], in Hepatocytes, Cell Line, Transformed (PMID 34474091)
- RIPK3 protein inhibits the reaction [pterostilbene inhibits the reaction [Ethanol results in increased necroptotic process]], in Hepatocytes, Cell Line, Transformed (PMID 34474091)
- pterostilbene inhibits the reaction [sodium arsenite results in increased necrotic cell death], in HaCaT Cells (PMID 31139082)
- pterostilbene inhibits the reaction [Ethanol results in increased negative regulation of autophagosome maturation], in Hepatocytes, Cell Line (PMID 34405320)
- SESN2 protein promotes the reaction [pterostilbene inhibits the reaction [Ethanol results in increased negative regulation of autophagosome maturation]], in Hepatocytes, Cell Line (PMID 34405320)
- pterostilbene inhibits the reaction [Ethanol results in increased negative regulation of cell population proliferation], in Hepatocytes, Cell Line (PMID 34405320)
- pterostilbene results in increased negative regulation of cell population proliferation, in HeLa Cells (PMID 25341683)
- pterostilbene results in increased negative regulation of cell population proliferation, in MCF-7 Cells (PMID 31004704)
- pterostilbene results in increased negative regulation of JNK cascade, in Lung, Cell Line, Tumor (PMID 24154491)
- pterostilbene results in increased negative regulation of mitotic cell cycle, in Hep G2 Cells (PMID 24936659)
- [Resveratrol co-treated with pterostilbene] results in increased negative regulation of mitotic cell cycle, in Mammary Glands, Human, Cell Line, Tumor (PMID 26459286)
- pterostilbene results in increased negative regulation of protein kinase B signaling, in Lung, Cell Line, Tumor (PMID 24154491)
- [Resveratrol co-treated with pterostilbene co-treated with Quercetin co-treated with tocotrienol, delta co-treated with Niacin] results in decreased nitric oxide biosynthetic process, in Serum (PMID 24319627)
- pterostilbene inhibits the reaction [Ethanol results in decreased pH reduction], in Hepatocytes, Cell Line, Cytoplasmic Vesicles (PMID 34405320)
- SESN2 protein promotes the reaction [pterostilbene inhibits the reaction [Ethanol results in decreased pH reduction]], in Hepatocytes, Cell Line, Cytoplasmic Vesicles (PMID 34405320)
- 2-tert-butylhydroquinone inhibits the reaction [pterostilbene results in increased positive regulation of apoptotic process], in HeLa Cells (PMID 25341683)
- 3-methyladenine promotes the reaction [pterostilbene results in increased positive regulation of apoptotic process], in Lung, Cell Line, Tumor (PMID 24154491)
- Acetylcysteine inhibits the reaction [pterostilbene results in increased positive regulation of apoptotic process], in HeLa Cells (PMID 25341683)
- bafilomycin A1 promotes the reaction [pterostilbene results in increased positive regulation of apoptotic process], in Lung, Cell Line, Tumor (PMID 24154491)
- Buthionine Sulfoximine promotes the reaction [pterostilbene results in increased positive regulation of apoptotic process], in HeLa Cells (PMID 25341683)
- CAT protein inhibits the reaction [pterostilbene results in increased positive regulation of apoptotic process], in HeLa Cells (PMID 25341683)
- pterostilbene promotes the reaction [Resveratrol results in increased positive regulation of apoptotic process], in Mammary Glands, Human, Cell Line, Tumor (PMID 26459286)
- pterostilbene results in increased positive regulation of apoptotic process, in Lung, Cell Line, Tumor (PMID 24154491)
- pterostilbene results in increased positive regulation of apoptotic process, in Mammary Glands, Human, Cell Line, Tumor (PMID 26459286)
- pterostilbene results in increased positive regulation of apoptotic process, in Hep G2 Cells (PMID 24936659)
- Thapsigargin promotes the reaction [pterostilbene results in increased positive regulation of apoptotic process], in HeLa Cells (PMID 25341683)
- 3-methyladenine inhibits the reaction [pterostilbene results in increased positive regulation of autophagy], in Lung, Cell Line, Tumor (PMID 24154491)
- bafilomycin A1 inhibits the reaction [pterostilbene results in increased positive regulation of autophagy], in Lung, Cell Line, Tumor (PMID 24154491)
- pterostilbene results in increased positive regulation of autophagy, in Lung, Cell Line, Tumor (PMID 24154491)
- pterostilbene promotes the reaction [Resveratrol results in decreased positive regulation of cell population proliferation], in Mammary Glands, Human, Cell Line, Tumor (PMID 26459286)
- pterostilbene results in decreased positive regulation of cell population proliferation, in Neuroglia, Cell Line, Tumor (PMID 26138072)
- pterostilbene results in decreased positive regulation of cell population proliferation, in Mammary Glands, Human, Cell Line, Tumor (PMID 26459286)
- [Resveratrol co-treated with pterostilbene] promotes the reaction [afimoxifene results in decreased positive regulation of cell population proliferation], in Mammary Glands, Human, Cell Line, Tumor (PMID 27159275)
- [Resveratrol co-treated with pterostilbene] promotes the reaction [Estradiol results in increased positive regulation of cell population proliferation], in Mammary Glands, Human, Cell Line, Tumor (PMID 27159275)
- Resveratrol promotes the reaction [pterostilbene results in decreased positive regulation of cell population proliferation], in Mammary Glands, Human, Cell Line, Tumor (PMID 26459286)
- CCN1 protein inhibits the reaction [pterostilbene inhibits the reaction [Ethanol results in increased positive regulation of cellular senescence]], in Hepatocytes, Cell Line (PMID 34405320)
- pterostilbene inhibits the reaction [Ethanol results in increased positive regulation of cellular senescence], in Hepatocytes, Cell Line (PMID 34405320)
- pterostilbene results in increased positive regulation of endoplasmic reticulum stress-induced intrinsic apoptotic signaling pathway, in HeLa Cells (PMID 25341683)
- pterostilbene results in increased positive regulation of ERK1 and ERK2 cascade, in Lung, Cell Line, Tumor (PMID 24154491)
- pterostilbene results in decreased positive regulation of histone deacetylase activity, in Mammary Glands, Human, Cell Line, Tumor (PMID 27159275)
- pterostilbene results in increased positive regulation of histone H3-K9 acetylation, in Mammary Glands, Human, Cell Line, Tumor (PMID 27159275)
- [Resveratrol co-treated with pterostilbene] results in increased positive regulation of histone H3-K9 acetylation, in Mammary Glands, Human, Cell Line, Tumor (PMID 27159275)
- pterostilbene results in increased positive regulation of histone H4 acetylation, in Mammary Glands, Human, Cell Line, Tumor (PMID 27159275)
- [Resveratrol co-treated with pterostilbene] results in increased positive regulation of histone H4 acetylation, in Mammary Glands, Human, Cell Line, Tumor (PMID 27159275)
- pterostilbene affects protein import into nucleus, in HaCaT Cells (PMID 31139082)
- [pterostilbene affects protein import into nucleus] which results in increased import of NFE2L2 protein, in HaCaT Cells (PMID 31139082)
- kaempferol promotes the reaction [pterostilbene inhibits the reaction [Hydrogen Peroxide results in increased reactive oxygen species metabolic process]], in Hep G2 Cells (PMID 25111660)
- NFE2L2 protein affects the reaction [pterostilbene inhibits the reaction [[sodium arsenite affects reactive oxygen species metabolic process] which results in increased abundance of Reactive Oxygen Species]], in HaCaT Cells, Intracellular Space (PMID 31139082)
- pterostilbene inhibits the reaction [[Ethanol affects reactive oxygen species metabolic process] which results in increased abundance of Reactive Oxygen Species], in Hepatocytes, Cell Line, Transformed (PMID 34474091)
- pterostilbene inhibits the reaction [Hydrogen Peroxide results in increased reactive oxygen species metabolic process], in Hep G2 Cells (PMID 25111660)
- pterostilbene inhibits the reaction [[Pyruvaldehyde affects reactive oxygen species metabolic process] which results in increased abundance of Reactive Oxygen Species], in Human Umbilical Vein Endothelial Cells, Intracellular Space (PMID 33930484)
- pterostilbene inhibits the reaction [[sodium arsenite affects reactive oxygen species metabolic process] which results in increased abundance of Reactive Oxygen Species], in HaCaT Cells, Intracellular Space (PMID 31139082)
- pterostilbene promotes the reaction [kaempferol inhibits the reaction [Hydrogen Peroxide results in increased reactive oxygen species metabolic process]], in Hep G2 Cells (PMID 25111660)
- pterostilbene promotes the reaction [Quercetin inhibits the reaction [Hydrogen Peroxide results in increased reactive oxygen species metabolic process]], in Hep G2 Cells (PMID 25111660)
- Quercetin promotes the reaction [pterostilbene inhibits the reaction [Hydrogen Peroxide results in increased reactive oxygen species metabolic process]], in Hep G2 Cells (PMID 25111660)
- RIPK3 protein inhibits the reaction [pterostilbene inhibits the reaction [[Ethanol affects reactive oxygen species metabolic process] which results in increased abundance of Reactive Oxygen Species]], in Hepatocytes, Cell Line, Transformed (PMID 34474091)
- pterostilbene results in increased regulation of cell cycle, in Lung, Cell Line, Tumor (PMID 24154491)
- [Resveratrol co-treated with pterostilbene] affects regulation of histone deacetylase activity, in Mammary Glands, Human, Cell Line, Tumor (PMID 27159275)
- pterostilbene affects regulation of mitochondrial membrane potential, in Hep G2 Cells (PMID 24936659)
- pterostilbene inhibits the reaction [Ethanol affects regulation of mitochondrial membrane potential], in Hepatocytes, Cell Line, Transformed, Mitochondria (PMID 34474091)
- pterostilbene inhibits the reaction [sodium arsenite results in increased release of cytochrome c from mitochondria], in HaCaT Cells, Mitochondria (PMID 31139082)
- pterostilbene inhibits the reaction [[Ethanol promotes the reaction [RIPK1 protein binds to RIPK3 protein]] which results in increased ripoptosome], in Hepatocytes, Cell Line, Transformed, Intracellular Space (PMID 34474091)
- pterostilbene inhibits the reaction [[Ethanol affects superoxide anion generation] which results in increased abundance of Superoxides], in Hepatocytes, Cell Line, Transformed (PMID 34474091)
- RIPK3 protein inhibits the reaction [pterostilbene inhibits the reaction [[Ethanol affects superoxide anion generation] which results in increased abundance of Superoxides]], in Hepatocytes, Cell Line, Transformed (PMID 34474091)
- pterostilbene inhibits the reaction [Ethanol results in decreased superoxide dismutase activity], in Hepatocytes, Cell Line, Transformed (PMID 34474091)
- pterostilbene inhibits the reaction [sodium arsenite results in decreased superoxide dismutase activity], in HaCaT Cells (PMID 31139082)
- RIPK3 protein inhibits the reaction [pterostilbene inhibits the reaction [Ethanol results in decreased superoxide dismutase activity]], in Hepatocytes, Cell Line, Transformed (PMID 34474091)
- [Resveratrol co-treated with pterostilbene co-treated with Quercetin co-treated with tocotrienol, delta co-treated with Niacin] results in decreased triglyceride biosynthetic process, in Serum (PMID 24319627)
- pterostilbene inhibits the reaction [[Ethanol affects triglyceride metabolic process] which results in increased abundance of Triglycerides], in Hepatocytes, Cell Line, Transformed (PMID 34474091)
- RIPK3 protein inhibits the reaction [pterostilbene inhibits the reaction [[Ethanol affects triglyceride metabolic process] which results in increased abundance of Triglycerides]], in Hepatocytes, Cell Line, Transformed (PMID 34474091)
